LPP
Organism: Homo sapiens
Identifier: Q93052
Protein name: Lipoma-preferred partner

Regulation collected from pathway and interaction resources:
1. ACTN1 (Alpha-actinin-1) activates LPP [Adhesome, HPRD, Wang; PMID 12615977]
2. SRC (Proto-oncogene tyrosine-protein kinase Src) acts on LPP [PhosphoSite; PMID 28436416]
3. TGFB1 (Transforming growth factor beta-1 proprotein) acts on LPP [Cellinker; PMID 23447672]
4. FOXA1 (Hepatocyte nuclear factor 3-alpha) regulates transcription of LPP [PAZAR, ReMap, DoRothEA confidence B; PMID 21572391]
5. FOXP3 (Forkhead box protein P3) regulates transcription of LPP [HTRIdb; PMID 20554955]
6. hsa-miR-142-3p targets the mRNA of LPP [miRTarBase; PMID 24361879]
7. Phosphorylation at Tyr244 by SRC [PhosphoSite]
8. Phosphorylation at Tyr300 by SRC [PhosphoSite]
9. Phosphorylation at Tyr301 by SRC [PhosphoSite]
10. Binding partners, no direction known: ATP5MF [HPRD, SPIKE; PMID 16169070]; ATRAID [HPRD, SPIKE; PMID 16169070]; LASP1 [Adhesome, Lit-BM-17, Wang; PMID 15465019, 22665060]; SHPRH [HPRD, SPIKE; PMID 16169070]

Intercellular roles and location: adhesion, intracellular, intracellular intercellular related, matrix adhesion, plasma membrane, receptor
NetPath pathways: Epidermal growth factor receptor (EGFR); Thymic stromal lymphopoietin (TSLP)